# Protein phosphatase Slingshot homolog 2 (gene SSH2, UniProt Q76I76, HMDBP08957, locus 17q11.2); also called SSH-2L, SSH-like protein 2, hSSH-2L

Organism: Homo sapiens
Type: enzyme
EC: 3.1.3.16, 3.1.3.48
Location: Cytoplasm; cytoskeleton
General function: Involved in phosphatase activity
Specific function: Protein phosphatase which regulates actin filament dynamics. Dephosphorylates and activates the actin binding/depolymerizing factor cofilin, which subsequently binds to actin filaments and stimulates their disassembly. Inhibitory phosphorylation of cofilin is mediated by LIMK1, which may also be dephosphorylated and inactivated by this protein.
Domains: DSPc (PF00782), DEK_C (PF08766)

## Reactions
Protein tyrosine phosphate + Water = protein tyrosine + Phosphate (experimental data)
A phosphoprotein + Water = a protein + Phosphate (experimental data)

## Associated metabolites
Phosphate; Water

## Pathways
Regulation of actin cytoskeleton (map04810)

## Gene Ontology
Biological process: peptidyl-tyrosine dephosphorylation; regulation of axonogenesis; actin cytoskeleton organization; regulation of actin polymerization or depolymerization; regulation of lamellipodium assembly
Cellular component: cytoplasm; cytoskeleton
Function: catalytic activity; hydrolase activity, acting on ester bonds; phosphoprotein phosphatase activity; protein tyrosine phosphatase activity; phosphatase activity; phosphoric ester hydrolase activity; hydrolase activity; protein tyrosine/serine/threonine phosphatase activity
Molecular function: protein tyrosine phosphatase activity; DNA binding; protein tyrosine/serine/threonine phosphatase activity; actin binding
Process: dephosphorylation; metabolic process; cellular metabolic process; phosphorus metabolic process; phosphate metabolic process; protein amino acid dephosphorylation

## References
PMID 15489334, PMID 18669648, PMID 19690332, PMID 17081983, PMID 19413330, PMID 11214970, PMID 11832213, PMID 14531860, PMID 14527359